RPS6KA5
Organism: Homo sapiens
Modification: phosphorylation
Protein name: Ribosomal protein S6 kinase alpha-5

Substrates and sites (the sources may list a subunit or partner of the modifying enzyme):
1. ATF1: Ser63 [HPRD, KEA, NCI-PID, PhosphoSite, REACH, Reactome, SIGNOR, Sparser, phosphoELM; PMID 20068231, 8663317, 11018520, 11335727, 11909979, 12414794, 8384217, 9016641, 21109534, 9687510]
2. ATXN1: Ser775 [PhosphoSite]
3. BAD: Ser75 [HPRD, KEA, PhosphoSite, phosphoELM; PMID 11983683]; Ser99 [HPRD, PhosphoSite, phosphoELM]; Ser118 [SIGNOR; PMID 12213813]; Ser153 [HPRD, KEA; PMID 10880354]
4. CBX3: Ser93 [PhosphoSite]
5. CDKN1B: Thr198 [HPRD, PhosphoSite, phosphoELM]
6. CREB1: Ser133 [HPRD, KEA, PhosphoSite, phosphoELM; PMID 11018520, 11909979, 9687510, 11160957, 11175347, 11698596, 11969286, 12235136, 12356771, 15733869, 7958915, 8688081, 8887554, 9528766, 9829964]
7. CTNNB1: Ser552 [REACH, SIGNOR, Sparser; PMID 27196759, 28245913]
8. DAPK1: Ser289 [PhosphoSite, phosphoELM]
9. EIF4EBP1: Thr36 [HPRD, KEA, PhosphoSite, phosphoELM; PMID 11777913, 18669648, 20068231]; Thr37 [NCI-PID, SIGNOR; PMID 11777913, 12213813]; Thr45 [HPRD, KEA, PhosphoSite, SIGNOR, phosphoELM; PMID 11777913, 18669648, 19413330, 20068231]; Thr46 [NCI-PID, SIGNOR; PMID 11777913, 12213813]; Ser65 [HPRD, KEA, NCI-PID, PhosphoSite, SIGNOR, phosphoELM; PMID 11777913, 17287340, 18669648, 18767875, 19651622, 19664995, 20068231, 10942774, 11691836, 12105188, 12912989, 17081983, 8083223, 9092573, 9405468, 12213813]; Thr70 [NCI-PID, SIGNOR; PMID 11777913, 12213813]
10. ELK1: Ser383 [HPRD, PhosphoSite, SIGNOR, phosphoELM; PMID 11145955]
11. ESR1: Ser118 [HPRD, PhosphoSite, phosphoELM]; Ser167 [HPRD, PhosphoSite, phosphoELM]
12. ETV1: Ser191 [HPRD, KEA, PhosphoSite, dbPTM, phosphoELM; PMID 12569367, 11551945, 12213813, 12917345]; Ser216 [HPRD, KEA, PhosphoSite, REACH, SIGNOR, dbPTM, phosphoELM; PMID 12569367, 11551945, 12213813, 12917345, 22425584]; Ser334 [HPRD, KEA, PhosphoSite, phosphoELM; PMID 12213813, 12569367]
13. FLNA: Ser2152 [HPRD, PhosphoSite, phosphoELM]
14. FOS: Ser362 [HPRD, PhosphoSite, phosphoELM]
15. GMFB: Thr27 [HPRD, PhosphoSite, phosphoELM]
16. GSK3B: Ser9 [HPRD, PhosphoSite, phosphoELM]
17. H2AC12: Ser2 [PhosphoSite]
18. H2AC17: Ser2 [KEA, PhosphoSite, SIGNOR, phosphoELM; PMID 15010469]
19. H2AC25: Ser2 [HPRD, KEA, PhosphoSite, SIGNOR; PMID 15010469]
20. H3-3B: Ser11 [SIGNOR; PMID 10464286, 14625384, 15994958, 18508628]; Ser29 [SIGNOR; PMID 18508628]
21. H3-4: Ser11 [HPRD, KEA, PhosphoSite, SIGNOR; PMID 10469656, 12773393]; Ser29 [HPRD, KEA, PhosphoSite, SIGNOR; PMID 12773393, 18691976, 20068231]
22. H3C3: Ser11 [PhosphoSite, SIGNOR; PMID 10464286, 14625384, 15994958]; Ser29 [PhosphoSite, SIGNOR; PMID 20129940]
23. HMGN1: Ser7 [HPRD, KEA, PhosphoSite, SIGNOR, phosphoELM; PMID 11438671, 12773393, 17924679, 20166139, 10469656, 12213813]; Ser21 [dbPTM; PMID 10739259]; Ser25 [dbPTM; PMID 10739259]
24. KDM3A: Ser264 [PhosphoSite, REACH, RLIMS-P; PMID 25535969]
25. LRRC8A: Ser217 [PhosphoSite]
26. NFATC4: Ser739 [PhosphoSite, phosphoELM]
27. NR4A1: Ser351 [HPRD, KEA, SIGNOR; PMID 11274386, 18669648, 16223362]; Ser364 [HPRD, PhosphoSite, phosphoELM]
28. PLA2G4A: Ser727 [HPRD, KEA, PhosphoSite, SIGNOR, phosphoELM; PMID 10978317, 16964243, 18212344, 18669648, 19664994, 20068231, 8636128, 9468497]
29. RARA: Ser369 [PhosphoSite, REACH, RLIMS-P, Sparser; PMID 19078967]
30. RELA: Ser276 [HPRD, KEA, PhosphoSite, REACH, RLIMS-P, Reactome, SIGNOR, Sparser, dbPTM, phosphoELM; PMID 11931769, 12628924, 12464174, 17317104, 18191107, 19197368, 19371952, 19789307, 19910110, 20204068, 20370564, 21786215, 21791059, 22187158, 22216091, 22312446, 23485395, 23536830, 23862017, 24705157, 25893721, 25980739, 26305102, 26572787, 27009097, 27768872, 28194826, 28884042, 29991775, 30240634, 30240635, 32053878]
31. RPS6: Ser235 [HPRD, PhosphoSite, phosphoELM]; Ser236 [HPRD, PhosphoSite, phosphoELM]
32. RPS6KA1: Ser230 [HPRD, PhosphoSite, phosphoELM]
33. RPS6KA5: Ser212 [KEA, PhosphoSite, SIGNOR, phosphoELM; PMID 15568999]; Ser376 [HPRD, KEA, PhosphoSite, RLIMS-P, SIGNOR, phosphoELM; PMID 15302935, 15568999, 15684425, 26030901, 26305102]; Ser381 [HPRD, KEA, PhosphoSite, SIGNOR, phosphoELM; PMID 15568999]; Ser750 [KEA, PhosphoSite, SIGNOR, phosphoELM; PMID 15568999]; Ser752 [KEA, PhosphoSite, SIGNOR, phosphoELM; PMID 15568999]; Ser758 [KEA, PhosphoSite, SIGNOR, phosphoELM; PMID 15568999]
34. RPTOR: Ser719 [HPRD, PhosphoSite, phosphoELM]; Ser722 [HPRD, PhosphoSite, phosphoELM]
35. SLC9A1: Ser703 [HPRD, PhosphoSite, phosphoELM]
36. SRF: Ser103 [HPRD, PhosphoSite, phosphoELM]
37. STAT1: Ser727 [HPRD, KEA, PhosphoSite, REACH, phosphoELM; PMID 11839738, 11972023, 12637327, 14963018, 15322115, 18452278, 18669648, 18691976, 20058876, 20068231, 7543024, 7690989, 9355737, 95354205]
38. STAT3: Ser726 [HPRD, KEA; PMID 10521505, 11350938, 12576423, 12763138, 14551213, 18491316, 18669648, 18691976, 19413330, 20058876, 20068231, 9343414, 9872331, 10446219, 11335711, 15465816]; Ser727 [HPRD, KEA, PhosphoSite, REACH, SIGNOR, phosphoELM; PMID 10446219, 10521505, 11350938, 12576423, 12763138, 14551213, 18491316, 18669648, 18691976, 19413330, 20058876, 20068231, 9343414, 9872331, 11335711, 15465816, 23216800, 24705157]
39. STK11: Ser428 [HPRD, KEA, PhosphoSite, phosphoELM; PMID 11297520, 11853558]
40. TH: Ser40 [HPRD, KEA, PhosphoSite, SIGNOR, phosphoELM; PMID 11359875, 12421349, 7901013]; Ser71 [HPRD, KEA, PhosphoSite, phosphoELM; PMID 12421349]
41. TSC2: Ser1798 [HPRD, PhosphoSite, phosphoELM]
42. WNK1: Thr60 [HPRD, KEA, PhosphoSite, phosphoELM; PMID 16081417]